abamectin
Chilo suppressalis, Comparative Toxicogenomics Database, MeSH C048324

Abamectin results in increased expression of mRNA:
- SOD2 (PMID 29939281)
